Kinetic measurements of one enzymatic reaction
Pasteurella multocida: hyaluronan synthase (EC 2.4.1.212).
  - forward direction; recombinant; pH 7.2, 30 °C; concentration(UDP-N-acetyl-D-glucosamine) 0 to 0.002 M, Km(UDP-N-acetyl-D-glucosamine) 0.00016 ± 6e-05 M
Also curated for: Pasteurella multocida EC 2.4.1.212 hyaluronan synthase (PMID 10988250).

Reaction: UDP-N-acetyl-D-glucosamine + beta-D-Glucuronosyl-(1-3)-N-acetyl-beta-D-glucosaminyl-(1-4)-(nascent hyaluronan) <-> UDP + N-Acetyl-beta-D-glucosaminyl-(1-4)-beta-D-glucuronosyl-(1-3)-N-acetyl-beta-D-glucosaminyl-(1-4)-(nascent hyaluronan) (SABIO-RK)
MetaNetX Reaction: MNXR131956